Cadherin-6 (gene CDH6, UniProt P55285, HMDBP07522, locus 5p13.3); also called K-cadherin, Kidney cadherin

Organism: Homo sapiens
Location: Cell membrane; Single-pass type I membrane protein
General function: Involved in calcium ion binding
Specific function: Cadherins are calcium dependent cell adhesion proteins. They preferentially interact with themselves in a homophilic manner in connecting cells; cadherins may thus contribute to the sorting of heterogeneous cell types
Domains: Cadherin (PF00028), Cadherin_C (PF01049)

Associated metabolites:
Calcium

Gene Ontology:
Component: cell part; membrane; plasma membrane
Function: ion binding; cation binding; metal ion binding; binding; calcium ion binding
Process: cellular process; cell adhesion; cell-cell adhesion; homophilic cell adhesion

References:
PMID 14702039, PMID 15489334, PMID 16335952, PMID 19196183, PMID 2059658, PMID 7743525